Organism: Arabidopsis thaliana
Source: ATRM (Arabidopsis Transcriptional Regulatory Map)

Activated targets (2):
- ICK5 (AT1G49620), Cyclin-dependent kinase inhibitor family protein: PMID 17098812
- CYCD3;1 (AT4G34160), CYCLIN D3;1: PMID 17098812

Regulon: NTM1 regulon
Regulator gene: AT4G01540, NAC with transmembrane motif1
